MNXR181137: alcohol dehydrogenase [NAD(P)+]

Reaction: NADH (MNXM10) + (2E)-geranial (MNXM1368412) + H(+) (MNXM1) = (1S,2R,4R)-neoisodihydrocarveol (MNXM4905) + NAD(+) (MNXM8)
Mass and charge balanced.
EC numbers: 1.1.1.71 (alcohol dehydrogenase [NAD(P)(+)])

The same reaction in each source database:
- ModelSEED rxn35801 (alcohol dehydrogenase [NAD(P)+]; ALCOHOL-DEHYDROGENASE-NADP+-RXN.c.metaexp.CPD-10031_GERANIAL_NAD_NADH; alcohol dehydrogenase [NAD(P)]; alcohol:NAD(P)+ oxidoreductase; aldehyde reductase (NADPH/NADH); retinal reductase): NAD + (1S,2R,4R)-Neoiso-dihydrocarveol = NADH + H+ + Geranial
